Candidate Homo sapiens genes, from OCR of the figure and alias matching: PTS, GPI, G6PD, XYLT1, GAPDH, ENO2, ENO1, HBD

Caption: Solid arrows indicate genes for the reaction. Gray dotted arrows and gray letters indicate genes for the inactive reaction. Red dotted arrows and red letters indicate the absence of genes and reactions in the metabolic pathway.
Paper: Unique genetic cassettes in a Thermoanaerobacterium contribute to simultaneous conversion of cellulose and monosugars into butanol. Tinggang Li, et al. Sci Adv. 2018 Mar;4(3):e1701475. PMC5938282, Fig. 5
Pathway figure: Unique genetic cassettes in a Thermoanaerobacterium contribute to simultaneous conversion of cellulose and monosugars into butanol
